norcocaine
Homo sapiens, Comparative Toxicogenomics Database, MeSH C008671

Effects on cell and tissue processes:
- norcocaine results in increased cell population proliferation, in Plasma Cells, B-Lymphocytes, Cell Line, Tumor (PMID 7782154)
